Inhibition of the mitochondrial complex IV of nigro-striatal neurons leads to parkinsonian motor deficits
Adverse outcome pathway 589, AOP-Wiki. Short name: Mitochondrial dysfunction and Neurotoxicity (cIV)

Events in order:
1. Molecular initiating event: Mitochondrial Complex IV inhibition [molecular level]
2. Key event: Increase, Mitochondrial dysfunction [cellular level]
3. Key event: Degeneration of dopaminergic neurons of the nigrostriatal pathway [organ level]
4. Adverse outcome: Parkinsonian motor deficits [individual level]

Causal links:
- Mitochondrial Complex IV inhibition leads to Increase, Mitochondrial dysfunction (adjacent)
- Increase, Mitochondrial dysfunction leads to Degeneration of dopaminergic neurons of the nigrostriatal pathway (adjacent)
- Degeneration of dopaminergic neurons of the nigrostriatal pathway leads to Parkinsonian motor deficits (adjacent)

Regulatory relevance (Parkinsonian motor deficits):
Neurotoxic effects shall be carefully addressed and reported in routine required regulatory toxicological studies (acute toxicity studies,short-term toxicity studies, long term toxicity and carcinogenicity studies and reproductive toxicity studies). Regarding neurotoxicity in rodents, inclusion of neurotoxicity investigations in routine toxicology studies shall also be considered. For pesticide active substances the circumstances in which neurotoxicity studies should be performed are listed in Regulation (EU) No 283/2013:
Specific neurotoxicity studies in rodents shall be performed in case of one those following conditions:
- there is indication of neurotoxicity in routine toxicity studies carried out with the active substance;
- the active substance is a structurally related to known neurotoxic compound;
- the active substance has a neurotoxic mode of pesticidal action.
As a result, specific neurotoxicity studies are not routinely required for all pesticide active substances. Specific neurotoxicity testing becomes obligatory only if neurotoxicity has been observed during histopathological evaluation or in case of structural analogy with a known neurotoxic compound. Motor activity should be measured once in short-term repeated dose toxicity studies (OECD 407, 408 and 422) and several times in specific neurotoxicity studies (OECD 424, OECD 426 and cohort 2 of OECD 443). However, this is not a requirement in chronic toxicity studies unless neurotoxic effects have been reported in the shorter studies. The same test (measures horizontal and/or vertical movements in a test chamber) is implemented in both routine studies and neurotoxicity studies. Coordination and balance are evaluated by rotation or rotarod or pole tests, and gait abnormalities by forepaw stride length test. Those tests are not required by any repeated dose toxicity OECD guidelines and they can be optionally incorporated in the design of neurotoxicity studies OECD 424 and OECD 426.
Although motor deficits is the AO in this AOP, degeneration of DA neurons, is also considered an adverse effect in the regulatory framework, even in the absence of clear clinical symptoms or motor deficits. Morphological assessment of brain structures is a standard requirement in the regulatory toxicological studies supporting the risk assessment of chemical substances and it is a regulatory expectation that the anatomical structures belonging to the nigrostriatal pathway would be included and evaluated as part of the standard evaluation of the brain. Treatment related neuronal degeneration, when occurring as a consequence of the treatment, is generally dose-dependent in incidence and severity. However, if not accompanied by clinical signs or behavioral changes indicative of central nervous system pathology, minimal loss of DA neurons would likely remain undetected in the standard histological evaluation, due to the presence of non DA neurons or as a consequence of the subjectivity of non-quantifiable analysis, unless specific markers are used. As multiple forms of perturbation can affect the neurons, some changes are potentially still reversible (e.g. loss of TH or DA) and irreversibility should be confirmed as part of the assessment. It is then important to apply a sensitive and appropriate method (Switzer 2000) and evaluation of the phenotypic markers in the striatum and in the SNpc should be always performed as a minimum standard (Minnema et al., 2014) when investigating perturbation of the nigrostriatal pathway. It should additionally consider that rat is likely to be a poor model to capture this kind of hazard, as demonstrated by the poor sensitivity of rat to MPTP or related compounds and this should be taken into account for the design and interpretation of the studies.
Dissimilarities of chemical induced animal models to human disease are also important and should be carefully weighted when considering the duration and schedule of the study/treatment. Differently from the human disease, with the MPTP animal model, the damage occurs rapidly, is hardly progressive, is little age-dependent and formation of Lewy bodies is sometime not occurring (Efremova et al., 2015). Therefore, for different animals models, the standard 90 days toxicity study could not match with the chronic and progressive characteristics of the human disease and compensatory changes influencing DA metabolism and turnover and protein catabolism can occur during the treatment period with an impact on the time of onset of the lesion (Ossowska et al., 2005).

Known modulating factors:
Modulating Factor (MF) | Influence or Outcome | KER(s) involved
| |